Kinetic measurements of one enzymatic reaction
Rattus norvegicus: soluble epoxide hydrolase (EC 3.3.2.10).
  forward direction; rate law Inhibition; pH 7.4, 37 °C; Ki(Dicyclohexyl urea) 3e-08 M, concentration(unknown compound) 0.002 to 0.005 mg/ml, concentration(Dicyclohexyl urea) 0 to 0.0001 M
  forward direction; rate law Inhibition; pH 7.4, 37 °C; concentration(unknown compound) 0.002 to 0.005 mg/ml, Ki(4-Fluorochalcone oxide) 5e-07 M, concentration(4-Fluorochalcone oxide) 0 to 0.001 M
Rattus norvegicus: soluble epoxide hydrolase (EC 3.3.2.10), Ephx2 (P80299). Source: The N-terminal domain of mammalian soluble epoxide hydrolase is a phosphatase (PMID 12574508).
  forward direction; tissue liver; pH 7.4, 37 °C; Km(trans-Stilbene oxide) 3e-06 M, concentration(trans-Stilbene oxide) 0 to 2.5e-05 M, concentration(unknown compound) 0.002 to 0.005 mg/ml, kcat 0.5 s^-1
Rattus norvegicus: soluble epoxide hydrolase (EC 3.3.2.10), Ephx2 (P80299). Source: Asp333, Asp495, and His523 form the catalytic triad of rat soluble epoxide hydrolase (PMID 8626766).
  forward direction; tissue liver; rate law Michaelis-Menten; Km(trans-Stilbene oxide) 7e-06 M, concentration(trans-Stilbene oxide) 0 to 2.5e-05 M, Vmax 4.917e-06 mol s^-1 g^-1
  forward direction; rate law Michaelis-Menten; recombinant; Vmax 5.667e-06 mol s^-1 g^-1, concentration(trans-Stilbene oxide) 0 to 2.5e-05 M, Km(trans-Stilbene oxide) 8e-06 M
  forward direction; concentration(trans-Stilbene oxide) 0 to 2.5e-05 M, Vmax 1.083e-05 mol s^-1 g^-1, Km(trans-Stilbene oxide) 5.6e-05 M
  forward direction; Km(trans-Stilbene oxide) 8.5e-06 M, Vmax 2.833e-07 mol s^-1 g^-1, concentration(trans-Stilbene oxide) 0 to 2.5e-05 M
  forward direction; Km(trans-Stilbene oxide) 6e-06 M, Vmax 2.5e-07 mol s^-1 g^-1, concentration(trans-Stilbene oxide) 0 to 2.5e-05 M

Reaction: H2O + trans-Stilbene oxide <-> 1,2-Diphenylethane-1,2-diol (SABIO-RK)